geodin biosynthesis

5 reactions in ModelSEED biochemistry, ordered through shared intermediates.

1. S-adenosyl-L-methionine:emodin 8-O-methyltransferase (rxn40265): S-Adenosyl-L-methionine + Emodin <=> S-Adenosyl-homocysteine + H+ + Questin. EC 2.1.1.283
2. questin,NADPH:oxygen oxidoreductase (hydroxylating, anthraquinone-ring-opening) (rxn01744): NADPH + O2 + Questin => NADP + Demethylsulochrin. EC 1.14.13.43
3. desmethylsulochrin O-methyltransferase (rxn47685): S-Adenosyl-L-methionine + Demethylsulochrin <=> S-Adenosyl-homocysteine + Sulochrin
4. sulochrin chloroperoxidase (rxn45766): 2 H2O2 + H+ + 2 Cl- + Sulochrin => 4 H2O + dihydrogeodin
5. unnamed reaction (rxn42148): O2 + 2 H+ + Donor-H2 + dihydrogeodin <=> 2 H2O + Acceptor + estin

Classes: Quinone Secondary Metabolite Biosynthesis; Phenylpropanoid Derivative Biosynthesis; Secondary Metabolite Biosynthesis